A lipid-related gene of Rattus norvegicus (LIPID MAPS Proteome Database).

EC Number: 3.3.2.10
Summary: catalyzes the hydrolysis of an epoxide to a glycol; plays a role in regulation of blood pressure [RGD, Feb 2006]
Biophysicochemical Properties: Kinetic parameters: KM=0.235 mM for p-nitrophenyl phosphate; Vmax=1450 nmol/min/mg enzyme;
Catalytic Activity: (9S,10S)-10-hydroxy-9- (phosphonooxy)octadecanoate + H(2)O = (9S,10S)-9,10- dihydroxyoctadecanoate + phosphate.
Catalytic Activity: An epoxide + H(2)O = a glycol.
Cofactor: Name=Mg(2+); Xref=ChEBI:CHEBI:18420;
Function: Bifunctional enzyme. The C-terminal domain has epoxide hydrolase activity and acts on epoxides (alkene oxides, oxiranes) and arene oxides. Plays a role in xenobiotic metabolism by degrading potentially toxic epoxides. Also determines steady-state levels of physiological mediators. The N-terminal domain has lipid phosphatase activity, with the highest activity towards threo- 9,10-phosphonooxy-hydroxy-octadecanoic acid, followed by erythro- 9,10-phosphonooxy-hydroxy-octadecanoic acid, 12-phosphonooxy- octadec-9Z-enoic acid, 12-phosphonooxy-octadec-9E-enoic acid, and p-nitrophenyl phospate.
Induction: By compounds that cause peroxisome proliferation such as clofibrate, tiadenol and fenofibrate.
Ptm: The covalent modification of cysteine by 15-deoxy-Delta12,14- prostaglandin-J2 is autocatalytic and reversible. It may occur as an alternative to other cysteine modifications, such as S- nitrosylation and S-palmitoylation (By similarity)
Similarity: Belongs to the AB hydrolase superfamily. Epoxide hydrolase family
Subcellular Location: Cytoplasm. Peroxisome.
Subunit: Homodimer.
KEGG pathways: Arachidonic acid metabolism; Metabolic pathways; Peroxisome
Reactome pathways: Arachidonic acid metabolism; Metabolism; Metabolism of lipids and lipoproteins; Synthesis of epoxy (EET) and dihydroxyeicosatrienoic acids (DHET)
GO function: 10-hydroxy-9-(phosphonooxy)octadecanoate phosphatase activity (IEA); epoxide hydrolase activity (IDA); lipid phosphatase activity (ISS); magnesium ion binding (IMP); phosphatase activity (IDA)
GO process: aromatic compound catabolic process (IEA); inflammatory response (IMP); linoleic acid metabolic process (IMP); phospholipid dephosphorylation (ISS); positive regulation of blood pressure (IMP); prostaglandin production involved in inflammatory response (IMP); response to toxic substance (IEA); sensory perception of pain (IMP)
GO component: cytosol (IDA); peroxisome (IDA)
Domains: Alpha/Beta hydrolase fold; Alpha/beta hydrolase fold-1; Epoxide hydrolase-like; HAD hydrolase, subfamily IA; HAD-like domain; Phosphoglycolate phosphatase, domain 2; Predicted HAD-superfamily phosphatase, subfamily IA/Epoxide hydrolase, N-terminal

Together, these records describe Ephx2, epoxide hydrolase 2, cytoplasmic (Rattus norvegicus).